MNXR193645: reaction in the MetaNetX namespace

Reaction: S-adenosyl-L-homocysteine (MNXM1102167) + Pyrrolomycin H (MNXM1132716) + H(+) (MNXM1) = Pyrrolomycin G (MNXM1132715) + S-adenosyl-L-methionine (MNXM1363767)
Mass and charge balanced.
Compounds:
- S-adenosyl-L-homocysteine (MNXM1102167; chebi:57856), C14H20N6O5S, charge 0, SMILES NC1=NC=NC2=C1N=CN2[C@@H]1O[C@H](CSCC[C@H]([NH3+])C(=O)[O-])[C@@H](O)[C@H]1O
- Pyrrolomycin H (MNXM1132716; chebi:222702), C12H8Cl4N2O4, charge 0, SMILES COC1=C(Cl)C=C(Cl)C=C1[C@H](O)C1=C([N+](=O)[O-])C(Cl)=C(Cl)N1
- H(+) (MNXM1; mnx:PROTON), H, charge 1, SMILES [H+]
- Pyrrolomycin G (MNXM1132715; chebi:210960), C11H6Cl4N2O4, charge 0, SMILES O=[N+]([O-])C1=C([C@@H](O)C2=CC(Cl)=CC(Cl)=C2O)NC(Cl)=C1Cl
- S-adenosyl-L-methionine (MNXM1363767; chebi:59789), C15H23N6O5S, charge 1, SMILES C[S+](CC[C@H]([NH3+])C(=O)[O-])C[C@H]1O[C@@H](N2C=NC3=C2N=CN=C3N)[C@H](O)[C@@H]1O
EC numbers: 2.1.1

The same reaction in each source database:
- MetaCyc RXN-22085: S-adenosyl-L-methionine + pyrrolomycin G => pyrrolomycin H + S-adenosyl-L-homocysteine + H+
